cis-3,4-dihydrophenanthrene-3,4-diol dehydrogenase
Rhea reaction RHEA:16253

Enzyme classification: EC 1.3.1.49, cis-3,4-dihydrophenanthrene-3,4-diol dehydrogenase
Equation: (3S,4R)-3,4-dihydrophenanthrene-3,4-diol + NAD(+) = phenanthrene-3,4-diol + NADH + H(+)
Left side:
- (3S,4R)-3,4-dihydrophenanthrene-3,4-diol: CHEBI:15386; formula C14H12O2, charge 0; SMILES O[C@@H]1c2c(ccc3ccccc23)C=C[C@@H]1O
- NAD(+) [NAD(1−)]: CHEBI:57540; formula C21H26N7O14P2, charge -1; SMILES NC(=O)c1ccc[n+]([C@@H]2O[C@H](COP(=O)([O-])OP(=O)([O-])OC[C@H]3O[C@@H](n4cnc5c(N)ncnc54)[C@H](O)[C@@H]3O)[C@@H](O)[C@H]2O)c1
Right side:
- phenanthrene-3,4-diol: CHEBI:16760; formula C14H10O2, charge 0; SMILES Oc1ccc2ccc3ccccc3c2c1O
- NADH [NADH(2−)]: CHEBI:57945; formula C21H27N7O14P2, charge -2; SMILES NC(=O)C1=CN([C@@H]2O[C@H](COP(=O)([O-])OP(=O)([O-])OC[C@H]3O[C@@H](n4cnc5c(N)ncnc54)[C@H](O)[C@@H]3O)[C@@H](O)[C@H]2O)C=CC1
- H(+) [hydron]: CHEBI:15378; formula H, charge 1; SMILES [H+]
Reaction SMILES (left to right): O[C@@H]1C2=C3\C=C/C=C\C3=C/C=C\2C=C[C@@H]1O.NC(=O)C1=CC=C[N+]([C@@H]2O[C@H](COP(=O)([O-])OP(=O)([O-])OC[C@H]3O[C@@H](N4C=NC5=C4N=CN=C5N)[C@H](O)[C@@H]3O)[C@@H](O)[C@H]2O)=C1>>OC1=CC=C2C=CC3=C\C=C/C=C\3C2=C1O.NC(=O)C1=CN([C@@H]2O[C@H](COP(=O)([O-])OP(=O)([O-])OC[C@H]3O[C@@H](N4C=NC5=C4N=CN=C5N)[C@H](O)[C@@H]3O)[C@@H](O)[C@H]2O)C=CC1.[H+]
Status: approved, chemically balanced.
Gene Ontology function: GO:0018507 cis-3,4-dihydrophenanthrene-3,4-diol dehydrogenase activity
Cross-references: MetaCyc 1.3.1.49-RXN; KEGG R04151
Comment: Published in: "Purification and properties of cis-phenanthrene dihydrodiol dehydrogenase in Alcaligenes faecalis AFK2." Nagao K., Takizawa N., Kiyohara H. Agric. Biol. Chem. 52:2621-2623(1988)

Enzymes curated in Swiss-Prot (1 proteins, 1 organisms):
- Alcaligenes faecalis: phnB, Cis-3,4-dihydrophenanthrene-3,4-diol dehydrogenase (Q9WXG7; experimental)
